MNXR166880: reaction in the MetaNetX namespace

Reaction: 2-hydroxyhexacosanoyl-CoA + sphinganine = H(+) + N-(2-hydroxyhexacosanoyl)-sphinganine + CoA
Mass and charge balanced.
Compounds:
- 2-hydroxyhexacosanoyl-CoA (MNXM162624; chebi:134414), C47H82N7O18P3S, charge -4, SMILES CCCCCCCCCCCCCCCCCCCCCCCCC(O)C(=O)SCCNC(=O)CCNC(=O)[C@H](O)C(C)(C)COP(=O)([O-])OP(=O)([O-])OC[C@H]1O[C@@H](N2C=NC3=C2N=CN=C3N)[C@H](O)[C@@H]1OP(=O)([O-])[O-]
- sphinganine (MNXM733692; chebi:57817), C18H40NO2, charge 1, SMILES CCCCCCCCCCCCCCC[C@@H](O)[C@@H]([NH3+])CO
- H(+) (MNXM1; mnx:PROTON), H, charge 1, SMILES [H+]
- N-(2-hydroxyhexacosanoyl)-sphinganine (MNXM63156; chebi:52372), C44H89NO4, charge 0, SMILES CCCCCCCCCCCCCCCCCCCCCCCCC(O)C(=O)N[C@@H](CO)[C@H](O)CCCCCCCCCCCCCCC
- CoA (MNXM727276; chebi:57287), C21H32N7O16P3S, charge -4, SMILES CC(C)(COP(=O)([O-])OP(=O)([O-])OC[C@H]1O[C@@H](N2C=NC3=C2N=CN=C3N)[C@H](O)[C@@H]1OP(=O)([O-])[O-])[C@@H](O)C(=O)NCCC(=O)NCCS

The same reaction in each source database:
- Rhea 33491: 2-hydroxyhexacosanoyl-CoA + sphinganine = N-(2-hydroxyhexacosanoyl)-sphinganine + CoA + H(+)
